MNXR155475: 1,2-diacyl-sn-glycerolacyl hydrolase(C18:0,C18:1)

Reaction: Diacylglycerol(plasmodium,C18:0,C18:1) + H2O = (9Z)-octadecenoate + 1-monoacylglycerol (18:0)
Not balanced or not checked.

The same reaction in each source database:
- BiGG DAGAH180181 (1,2-diacyl-sn-glycerolacyl hydrolase(C18:0,C18:1)): H+ + Octadecenoate (n-C18:1) + 1-monoacylglycerol (18:0) = H2O H2O + Diacylglycerol(plasmodium,C18:0,C18:1)
